WDR46: innate immunity interactions
Curated in InnateDB. Organism: Homo sapiens.

RNF2 interacts with WDR46 (physical association). anti bait coimmunoprecipitation, epithelial cell, prostate gland, PMID 24457600; affinity chromatography technology, PMID 24457600